A KEGG ortholog group

[Functional classification]
  KEGG Orthology (KO) > Brite Hierarchies > Protein families: signaling and cellular processes > G protein-coupled receptors
  G protein-coupled receptors > Rhodopsin family > Others > Orphan GPCRs / unclassified GPCRs

The ortholog described above: G protein-coupled receptor 141
KEGG ortholog K08429
Symbol: GPR141

[Genes in model organisms]
  Homo sapiens (human): GPR141
  Mus musculus (house mouse): Gpr141
  Rattus norvegicus (rat): Gpr141
  Danio rerio (zebrafish): gpr141

[References]
  Fredriksson R et al. Seven evolutionarily conserved human rhodopsin G protein-coupled receptors lacking close relatives. FEBS Lett 554:381-8 (2003) PMID:14623098
